GCD2 (SGD:S000003315)
Organism: Saccharomyces cerevisiae S288C
Type: Gene Ontology causal activity model

Annotated activities:
- GCD2 has enzyme regulator activity [genetic interaction, mutant phenotype: PMID 8164676, PMID 8887689, PMID 9032257]
- GCD2 has enzyme regulator activity; input GCD7 [direct assay: PMID 8887689]
- GCD2 has enzyme regulator activity; input GCN3 [direct assay: PMID 8887689]
- GCD2 acts in cytoplasmic translational initiation [direct assay, genetic interaction, mutant phenotype, physical interaction: PMID 8164676, PMID 8506384, PMID 8887689, PMID 9032257]
- GCD2 has translation initiation factor activity [genetic interaction, mutant phenotype: PMID 2038326, PMID 8336705]
Other statements:
- GCD2 (contributes to guanyl-nucleotide exchange factor activity) [direct assay: PMID 8506384]
- GCD2 (located in cytosol) [high throughput direct assay: PMID 26928762]
- GCD2 (part of eukaryotic translation initiation factor 2B complex) [direct assay: PMID 8506384]
- GCD2 (part of eukaryotic translation initiation factor 2B complex) [genetic interaction: PMID 8336705]
- GCD2 (part of eukaryotic translation initiation factor 2B complex) [physical interaction: PMID 8506384]
- GCD2 (part of guanyl-nucleotide exchange factor complex) [direct assay: PMID 8506384]
- GCD2 (part of guanyl-nucleotide exchange factor complex) [genetic interaction: PMID 8336705]